# MLX
Organism: Homo sapiens

Complexes listed under this subunit:
- Mlx-Mad1 complex: MXD1, MLX [Compleat, ComplexPortal; PMID 14755292, 10593926, 24384812]
- MNT-MLX transcriptional repressor complex: MNT, MLX [ComplexPortal; PMID 14755292, 10593926, 24384812]
- MXD4-MLX transcriptional repressor complex: MXD4, MLX [ComplexPortal; PMID 14755292, 10593926, 24384812]
- MLXIPL-MLX transcription factor complex: MLXIPL, MLX [ComplexPortal, hu.MAP2; PMID 17148476, 14755292, 24384812]